MNXR107069: L-glutamate:methylamine ligase (ADP-forming)

Reaction: H(+) (MNXM1) + N(5)-methyl-L-glutamine (MNXM3307) + ADP (MNXM40333) + phosphate (MNXM9) = methylamine (MNXM255) + ATP (MNXM3) + L-glutamate (MNXM741173)
Mass and charge balanced.
Compounds:
- H(+) (MNXM1; mnx:PROTON), H, charge 1, SMILES [H+]
- N(5)-methyl-L-glutamine (MNXM3307; chebi:58200), C6H12N2O3, charge 0, SMILES CNC(=O)CC[C@H]([NH3+])C(=O)[O-]
- ADP (MNXM40333; chebi:456216), C10H12N5O10P2, charge -3, SMILES NC1=NC=NC2=C1N=CN2[C@@H]1O[C@H](COP(=O)([O-])OP(=O)([O-])[O-])[C@@H](O)[C@H]1O
- phosphate (MNXM9; chebi:43474), HO4P, charge -2, SMILES [H]OP(=O)([O-])[O-]
- methylamine (MNXM255; chebi:59338), CH6N, charge 1, SMILES [H]C([H])([H])[N+]([H])([H])[H]
- ATP (MNXM3; chebi:30616), C10H12N5O13P3, charge -4, SMILES NC1=NC=NC2=C1N=CN2[C@@H]1O[C@H](COP(=O)([O-])OP(=O)([O-])OP(=O)([O-])[O-])[C@@H](O)[C@H]1O
- L-glutamate (MNXM741173; chebi:29985), C5H8NO4, charge -1, SMILES [NH3+][C@@H](CCC(=O)[O-])C(=O)[O-]
EC numbers: 6.3.1.2 (glutamine synthetase); 6.3.4.12 (glutamate--methylamine ligase)

The same reaction in each source database:
- KEGG R01585 (L-glutamate:methylamine ligase (ADP-forming)): ATP + L-Glutamate + Methylamine <=> ADP + Orthophosphate + N5-Methyl-L-glutamine
- MetaCyc GLUTAMATE--METHYLAMINE-LIGASE-RXN: methylamine + L-glutamate + ATP => N5-methyl-L-glutamine + phosphate + ADP + H+
- Rhea 17117: methylamine + L-glutamate + ATP = N(5)-methyl-L-glutamine + ADP + phosphate + H(+)
- SABIO-RK 1735: ATP + L-Glutamate + Methylamine = ADP + Phosphate + N5-Methyl-L-glutamine
- ModelSEED rxn01159 (L-Glutamate:methylamine ligase (ADP-forming); L-glutamate:methylamine ligase (ADP-forming); R01585; gamma-glutamylmethylamide synthetase; glutamate-methylamine ligase): ATP + L-Glutamate + Methanamine = ADP + Phosphate + H+ + N5-Methyl-L-glutamine
